Increase, Mitochondrial dysfunction leads to Degeneration of dopaminergic neurons of the nigrostriatal pathway (part 1 of 2)
Key event relationship 908, AOP-Wiki
Upstream event: Increase, Mitochondrial dysfunction
Downstream event: Degeneration of dopaminergic neurons of the nigrostriatal pathway

Taxa (evidence): human (high), mouse (high), rat (high), Caenorhabditis elegans (high), Drosophila melanogaster (high), zebrafish (high)
Life stages: All life stages (high)
Sex: Male (high), Female (high)

Part of:
- Inhibition of the mitochondrial complex I of nigro-striatal neurons leads to parkinsonian motor deficits (AOP 3)
- Inhibition of the mitochondrial complex III of nigro-striatal neurons leads to parkinsonian motor deficits (AOP 587)
- Inhibition of the mitochondrial complex II of nigro-striatal neurons leads to parkinsonian motor deficits (AOP 588)
- Inhibition of the mitochondrial complex IV of nigro-striatal neurons leads to parkinsonian motor deficits (AOP 589)

Description:
Neurons are characterized by the presence of neurites, the formation of action potentials, and the release and re-uptake of neurotransmitters into the synaptic cleft. The presence of long extensions implies a significant enlargement of total cell surface. In combination with the transmission of action potentials that require a continuous maintenance of active transport processes across the membrane, the steady state energy demand of these neurons is significantly higher compared with non-neuronal cells. Dopaminergic (DA) neurons located in the substantia nigra pars compacta (SNpc) that project into the striatum are unique with respect of the total length of their neurites and the number of synapses that are significantly higher compared with other neuronal cell types (Bolam et al., 2012). Besides this complex morphology DA neurons have a distinctive physiological phenotype that could contribute to their vulnerability (Surmeier et al., 2010). Other features such as high energy demand, high calcium flux, dopamine autoxidation process as well as high content of iron and high content of microglia makes these DA neurons at vulnerable population of cells to oxidative stress produced by mitochondrial dysfunction. These architectural features of SNpc DA neurons render this cell type as particularly vulnerable to impairments in energy supply. Mitochondrial dysfunction, either evoked by environmental toxins such as the complex I inhibitor rotenone or MPTP, by oxidative modifications of components of the mitochondrial respiratory chain, or by genetic impairments of mitochondrial ATP generation hence have direct influence on the function and integrity of SNpc DA neurons.

Evidence collection:
- Revision of AOP3 (Project: NP/EFSA/PREV/2024/02): The implementation of AOP3 is based on a negotiated procedure with EFSA (reference NP/EFSA/PREV/2024/02). This procedure is intended to update AOP3 by adding more evidence to the AOP Wiki, considering the contribution of mitochondrial complex I and III inhibition, for which a strong biological plausibility that their inhibition lead to degeneration of dopaminergic neurons exist. The starting conceptual model for this project is based on the key scientific sources, including EFSA (2017), Delp et al. (2019 and 2021), Van der Stel et al. (2020 and 2022), ENV/JM/MONO(2020)22, Alimohammadi et al. (2023), Tebby et al (2022). These publications provided the initial basis for this project and contributed to the Empirical Evidence.  Additional literature was identified through a structured, non systematic search using a stressor-based search strategy as described in the “AOP development strategy” section. - Not endorsed

Biological plausibility:
Mitochondria are organelles essentials for multiple cellular processes, including production of ATP, maintenance of calcium homeostasis, management of ROS production and apoptosis. Mitochondrial dynamics are also critical for the maintenance of cellular homeostasis, which involve multiple factors controlling mitophagy (Youle et al. 2012). Deregulation of mitochondrial functions may impact any neuronal population; however, SNpc DA neurons are indeed the most vulnerable population in PD. Multiple factors are related to their vulnerability: These include autonomous activity, broad action potentials, low intrinsic calcium buffering capacity, poorly myelinated long highly branched axons and terminal fields, and use of a catecholamine neurotransmitter, often with the catecholamine-derived neuromelanin pigment (Sulzer et al. 2013; Surmeier et al.2010).
The above mentioned factors imply a significantly higher total cell surface and a high energy requirement in order to maintain the re-distribution of ions across the membrane following an action potential. In addition, SNpc DA neurons are characterized by significantly higher numbers of synapses compared with other neuronal types or with DA neurons of different anatomical localizations (Anden et al., 1966; Kawaguchi et al., 1990; Kita et al., 1994; Bevan et al., 1998; Wu et al., 2000; Tepper et al., 2004). In humans, ca. 10 times higher numbers of synapses compared with rats are expected, making human DA neurons particularly vulnerable (Bolam et al., 2012; Matsuda et al., 2009). These extreme bioenergetics demands pose SNpc DA neurons energetically “on the edge”. Any stressor that might perturb energy production would hence lead to conditions under which the energy demand would exceed energy supply, resulting in cell damage and ultimately to cell death.
The mechanistic link between mitochondrial dysfunction and loss of SNpc DA neurons also comes from evidence of mutated proteins related to mitochondrial function in familial PD, resulting in reduced calcium capacity, increased ROS production, increase in mitochondrial membrane permeabilization and increase in cell vulnerability (Koopman et al. 2012; Gandhi et al. 2009). In addition, excessive ROS production can damage mitochondrial DNA and activate the intrinsic pathway of apoptosis (Tait et al. 2010). Additional sources of oxidative stress come from the autoxidation of dopamine and the active generation of ROS by activated glia cells; furthermore, the mitochondrial respiratory chain itself represents a source of constant superoxide formation, even under normal conditions (Moosmann et al., 2002).
Imbalance of mitochondrial dynamics have been also reported in a wide range of experimental models of PD and inhibition of the mitochondrial fission proteins (i.e. Drp1) promote mitochondrial fusion and fission and enhanced the release of dopamine from the nigrostriatal terminals (Tieu et al. 2014).
Additional link between mitochondrial dysfunction and the degeneration of DA neurons of the nigrostriatal pathway comes from studies indicating a reduced activity of mitochondrial complex I in human idiopathic PD cases in the substantia nigra (Keeney et al., 2006; Parker et al., 1989, 2008; Swerdlow et al., 1996). The impairment in complex I activity was directly correlated with an elevated sensitivity of SNpc DA neurons and their demise. Transfer of mitochondria from human platelets collected from idiopathic PD subjects into fibroblasts or neuronal cells resulted in elevated levels of basal oxidative stress, a declined supply with ATP, and an elevated vulnerability towards exogenous stressors such as the complex I inhibitors rotenone or the redox cycler paraquat (Swerdlow et al., 1996; Gu et al., 1998). Systemic application of complex I inhibitors such as rotenone or MPTP lead to a preferential loss of nigrostriatal DA neurons, while other brain areas or peripheral cells are not affected to the same degree (Langston et al., 1983).

Empirical evidence:
The experimental support linking mitochondrial dysfunction with the degeneration of DA neurons of the nigrostriatal system is based on the analysis of mitochondria from PD patients, from genetic mouse models, from in vitro knockdown and overexpression systems, and from in vitro and in vivo toxin models.
- In vitro/rotenone: Prevention of ROS formation protects from cell death. The concept of mitochondrial dysfunction as a consequence of defects in complex I has been fueled by observations of impaired complex I activity in the SNpc, muscle, and in platelets of PD patients. Human neuroblastoma SK-N-MC cells, exposed to rotenone, displayed a time- and concentration-dependent decline in viability. Transfection of rotenone-insensitive single subunit NADH dehydrogenase (NDI 1) allowed a replacement of endogenous complex I activity. NDI 1 transfected cells showed no oxidative damage, no declined mitochondrial activity, or cell death. A significant amount of endogenously formed ROS at complex I was identified in SK-N-MC cells and in a chronic midbrain slice culture exposed to rotenone. Antioxidants such as -tocopherol prevented cell death evoked by rotenone, but not the rotenone-induced drop in ATP (Sherer et al. 2003).
- In vitro/rotenone/MPP+: Antioxidants protect from rotenone/MPP+ cell death. Analysis of post mortem nigrostriatal material from PD patients regularly revealed the presence of elevated levels of oxidative modified proteins, lipids, and DNA. These observations indicate an elevated formation of ROS in the cells affected by the disease and triggerd the concept of antioxidants as a potential intervention strategy to slow down the progression of PD. In MES23.5 cells, a reduction in viability, DA content, NADH levels, as well as an increase in ROS formation and elevated nuclear condensation was observed upon treatment with MPP+. Rosmarinic acid is well known for its radical scavenging activities and displayed a complete protection from MPP+-mediated cell death and rescued NADH levels. In addition, it lead to a partial protection from the loss of DA and resulted in a rate of nuclear condensation that was about half of that observed with MPP+ alone (Du et al. 2010). The flavonoid rutin has been demonstrated to protect from oxidative stress in 6-OHDA induced motor deficits in rats as well as to inhibit the formation of nitric oxide and proinflammatory cytokines (Khan et al., 2012). In a model of SH-SY5Y cells, exposure to rotenone lead to a reduction in viability by ca. 50% that was almost completely protected in the presence of rutin. Rotenone-dependent increase of ROS formation and an elevation of intracellular Ca2+ was significantly dampened by the presence of rutin, similar to its rescue from rotenone-dependent decrease in mitochondrial membrane potential (Park et al., 2014). Comparable observations were made with the quinone triterpene celastrol that protected SH-SY5Y cells exposed to rotenone almost completely from cell death, from a rotenone-dependent elevation in ROS levels, and from a rotenone-dependent loss of the mitochondrial membrane potential (Choi et al., 2014).
- In vitro/different complex I inhibitors: Inhibition of complex I triggers oxidant formation and cell death. The majority of experimental PD studies were either conducted using rotenone or MPP+. In order to demonstrate that the concept of complex I inhibition and its ROS-mediated triggering of mitochondrial dysfunction and cell demise can be regarded as a general principle, alternative complex I inhibitors were applied to substantiate previous observations made with rotenone. In human SK-N-MC neuroblastoma cells, rotenone as well as the pesticides fenazaquin, fenpyroximate, pyridaben, tebufenpyrad, pyridaben were tested. In all cases, a time- and concentration-dependent decline in intracellular ATP and cell viability was observed. Expression of the rotenone-insensitive NADH dehydrogenase from Saccharomyces cerevisiae (NDI 1) prevented from the toxicity of the different complex I inhibitors completely. Rotenone- and pyridaben-dependent cell death was prevented by ca. 75 % by the presence of the antioxidant α-tocopherol.(Sherer et al., 2007).
- In vitro/rotenone: Mitochondrial dysfunction-dependent cell death is prevented by antioxidants. In a human neuroblastoma SH-SY5Y model, exposed either to the complex I inhibitors MPP+ or rotenone, the imine antioxidants iminostilbene, phenothiazine, phenoxazine in the low nanomolar concentration range partially protected from MPP+ or rotenone toxicity. A reduction in the membrane potential evoked by MPP+ and rotenone was completely prevented by these antioxidants (Hajteva et al., 2009).
- In vitro/rotenone: Circumvention of dysfunctional mitochondria protects from cell death. Assuming a direct causal relationship between complex I inhibition, mitochondrial dysfunction, and the demise of DA neurons, the circumvention of endogenous complex I by expression of the NADH dehydrogenase of Saccharomyces cerevisiae (NDI 1) provided initial evidence for the essential role of complex I inhibition in this sequence of events. As an alternative electron carrier, capable of transferring electrons from NADH to cytochrome c, methylene blue was identified. In hippocampal HT-22 cells, a rotenone-mediated reduction in the oxygen consumption rate was completely reversed by the addition of methylene blue. A rotenone-mediated decline in cell viability by 70 % was almost completely prevented by 0.1 µg/ml methylene blue . In rats, rotenone-mediated decline in striatal DA was entirely prevented by methylene blue, the observed elevation of ROS formation evoked by rotenone was reduced to control levels, and rotarod performance impairments evoked by rotenone were completely avoided by administration of methylene blue. These observations illustrate a causal relationship between dysfunctional mitochondria, the degeneration of nigrostriatal DA neurons, and impaired motor performance (Wen et al. 2011).
- In vivo/rotenone: Circumvention of dysfunctional mitochondria prevents from nigrostriatal cell degeneration. Circumvention of a dysfunctional complex I by the rotenone-insensitive NADH dehydrogenase NDI 1 in vivo and its influence on nigrostriatal DA neuron integrity was demonstrated in a rat model with an unilateral injection of a recombinant adeno-associated virus, carrying the NDI 1 gene into close special vicinity to the SNpc. The animals were treated with rotenone after the unilateral expression of NDI 1. NDI 1 almost completely prevented from the rotenone-mediated loss of TH staining in the SNpc and the striatum. Striatal DA levels that were reduced by ca. 50 % by rotenone, in the presence of NDI 1, DA levels were also almost identical to the values of untreated controls. These observations highlight a causal relationship between the inhibition of complex I and the degeneration of nigrostriatal DA neurons (Marella et al. 2008).
- In vitro/DA: Exogenously added oxidants lead to mitochondrial dysfunction and cell death. Next to an elevated formation of reactive oxygen species evoked by endogenous defects in complex I or in response to pharmacological inhibitors of complex I, nigrostriatal DA neurons are characterized by the neurotransmitter dopamine and its tendency to undergo autoxidation when exposed to physiological pH and oxygen tension conditions. To assess the role of DA-mediated oxidative stress as a cause of mitochondrial dysfunction and its influence on cell viability, PC12 cells were exposed to DA. The observed increase in intracellular ROS was completely reversed by the presence of the antioxidant N-acetly-cysteine (NAC). The amount of oxidative modified protein increased by DA treatment, its rise was completely prevented by the presence of NAC, and partially prevented by the presence of exogenously added GSH. DA-dependent PC12 cell death, decline in the transmembrane potential and in intracellular ATP, and decline in complex II/III activities were observed and were all completely prevented by the presence of NAC. (Jana et al., 2011). - In vitro/ GSH depletion: Oxidative stress causes mitochondrial dysfunction and neurodegeneration. Several reports indicated a declined activity of complex I in the brain, but also in muscle and platelets of PD patients. In order to investigate the mutual interaction between pro-oxidative conditions and complex I activity, a PC12 subclone was generated, allowing the inducible downregulation of -glutamyl-cystein synthetase involved in the synthesis of glutathione (GSH). This system allows a controlled decrease of intracellular GSH by ca. 50 % and a decrease in mitochondrial GSH by ca. 40 %. Under these conditions, intracellular and intramitochondrial ROS increased by ca. one third, mitochondrial complex I activity and ATP levels were reduced by ca. two thirds. The observed inhibition of complex I was completely reversed by DTT. These observations indicate that an impairment of complex I activity as a key event in the initiation of mitochondrial dysfunction and ultimately cell death, can be evoked by elevated levels of oxidants, respectively by a declined cellular antioxidant capacity (Jha et al., 2000).
- In vitro/ GSH depletion: Oxidative stress causes mitochondrial dysfunction and neurodegeneration. PD is characterized by the depletion of glutathione (GSH) in the SNpc. Declined cellular levels of GSH were reported to be associated with morphological changes of mitochondria (Perry et al., 1982; Jain et al., 1991). To investigate the influence of declined GSH levels, N27 cells were exposed to buthionine-S-sulfoximine (BSO), an inhibitor of glutamate cysteine ligase and hence of de novo GSH synthesis. The BSO concentration chosen allowed a reduction in intracellular GSH levels by 50 % in the absence of cell death. Chronic GSH depletion resulted in the S-nitrosation of complex I and its inhibition. Both effects were completely reversed by the addition of DTT (Chinta et al., 2006). - Isolated mitochondria: Exogenous oxidants cause mitochondrial dysfunction. In order to further address the aspect on how DA autoxidation contributes to mitochondrial dysfunction and DA neurodegeneration, isolated rat brain mitochondria were exposed to DA, resulting in an inhibition of complex I by ca. 30 % and in an inhibition of complex IV by ca. 50 %. Both activities of complex I and complex IV were completely protected from DA-dependent inactivation by the presence of GSH. These observations point to a direct inhibitory action of endogenous DA and its autoxidation derivatives on the activity of the mitochondrial respiratory chain. (Khan et al., 2005) - In vitro/cybrid cells: Sensitization of neuronal cells for degeneration by transfer of dysfunctional mitochondria. In a subclone of human neuroblastoma cells (SH-SY5Y), devoid of mitochondrial DNA, mitochondria from platelets of PD patients were transplanted. Analysis after 5-6 weeks in culture after transplantation of mitochondria indicated a 20 % reduction in complex I activity, a 2-fold increase in the basal formation of reactive oxygen species, and a ca. 2-fold higher sensitivity towards the mitochondrial PD toxin MPP+ (Swerdlow et al., 1996).
- In vitro/cybrid cells: Sensitization of neuronal cells for degeneration by transfer of dysfunctional mitochondria. In a subclone of the human A549 cell line, devoid of mitochondrial DNA, mitochondria of platelets from PD patients were transplanted. Complex I activity in platelets of PD patients displayed a reduction of 25 % compared with age-matched controls. After transplantation into the A549 cells, complex I activity was reduced by 25% in its activity (Gu et al., 1998).
- In vivo: Induction of mitochondrial dysfunction by Drp1 deletion leads to neuronal cell loss. Maintenance of functional mitochondria in a cell is regulated by fission/fusion processes that allow the elimination of damaged mitochondria and the spreading of intact mitochondria. Deletion of the central fission protein dynamin related protein 1 (Drp1) leads to an elimination in DA neuron terminals in the caudate putamen and to a loss of DA neuron cell bodies in the midbrain. In Drp1 deficient mice, mitochondrial mass decreases, particularly in axons (Berthet et al., 2014) - In vivo: Induction of mitochondrial dysfunction by Tfam knockdown leads to neuronal cell loss. Mitochondrial transcription factor A (Tfam) is a key regulator of mitochondrial biogenesis. Conditional knockout mice with a selective disruption of the gene for mitochondrial Tfam in DA neurons indicated a reduction in mtDNA levels and deficiencies in the respiratory chain in midbrain DA neurons that progressed to DA cell death. The demise of DA neurons in the SNpc was associated with the onset of PD symptoms such as a reduction in locomotor activity of these mice by ca. 30 %. The decrease in locomotor activity was reversed by L-DOPA treatment (Ekstrand et al., 2007).
- In vivo: MPTP dependent mitochondrial dysfunction and cell death is protected by PGC-1 overexpression. Peroxisome proliferator-activated receptor gamma coactivator 1 (PGC-1) is a key regulator of mitochondrial biogenesis and metabolism. Transgenic mice overexpressing PGC-1 show protection against MPTP intoxication (50 %). The SNpc in these mice is characterized by elevated levels of SOD2, Trx2. Resveratrol is a known activator of SIRT1, leading to enhanced PGC-1 gene transcription. In MPTP mice, resveratrol protected TH-positve neurons by 80% from cell loss (Mudo et al., 2012).
- In vivo: Prevention of mitochondrial dysfunction protects from nigrostriatal cell loss. In order to demonstrate the causative connection between complex I-dependent mitochondrial dysfunction and the degeneration of DA neurons, a series of in vivo experiments were conducted that indicated partial restoration by antioxidants or by compounds supporting a dysfunctional mitochondrial ATP generation. In MPTP challenged mice that additionally received Q10 treatment, a 37 % higher striatal DA level compared with the MPTP group was detected. TH positive staining in the striatum dropped by ca. 65 % after MPTP. In the MPTP + Q10 group, the loss in striatal TH staining was reduced to ca. 40 % compared with the untreated controls. (Beal et al., 1998). In MPTP challenged marmosets, TH positive cell body numbers were reduced by ca. 60 %, co-administration with ebselen resulted in a reduction of TH staining of only ca. 25 % (Moussaoui et al., 2000). In MPTP challenged mice, a reduction of striatal DA by ca. 70 % was detected. Co-treatment with creatine resulted in a reduction of DA levels of only 42 %. In the same setup, TH positive neuron number in the SNpc was reduced by 70 % in response to MPTP, in the presence of creatine, a drop of only 4 % was observed (Matthews et al., 1999).
- In vivo/rotenone: Antioxidants prevent from rotenone-dependent nigrostriatal cell death. Rotenone administered subcutaneously for 5 weeks (2.5 mg/kg/d) caused a selective increase in oxidative damage in the striatum as compared to the hippocampus and cortex, accompanied by massive degeneration of dopaminergic neurons in the substantia nigra. Antioxidant polydatin (Piceid) treatment significantly prevented the rotenone-induced changes in the levels of glutathione, thioredoxin, ATP, malondialdehyde and the manganese superoxide dismutase (SOD) in the striatum, confirming that rotenone- induced mitochondrial dysfunction resulted in oxidative stress (Chen et al., 2015).
- In vivo/rotenone: Degeneration of DA neurons depends on oxidative stress evoked by mitochondrial dysfunction. Many studies have shown that mitochondrial aldehyde dehydrogenase 2 (ALDH2) functions as a cellular protector against oxidative stress by detoxification of cytotoxic aldehydes. Dopamine is metabolized by monoamine oxidase to yield 3,4-dihydroxyphenylacetaldehyde (DOPAL) then converts to a less toxic acid product by ALDH. The highly toxic and reactive DOPAL has been hypothesized to contribute to the selective neurodegeneration of dopamine (DA) neurons. In this study, the neuroprotective mechanism of ALDH2 was observed as overexpression of wild-type ALDH2 gene, but not the enzymatically deficient mutant ALDH2*2 (E504K), reduced rotenone-induced DA neuronal cell death. Application of a potent activator of ALDH2, Alda-1, was effective in protecting against rotenone-induced (100 nM, 24 hr exposure) apoptotic cell death in both SH-SY5Y cells and primary cultured substantia nigra (SN) DA neurons. These results were confirmed by in vivo studies. Intraperitoneal administration of Alda-1 to C57BL/6 mice treated with rotenone (50 mg/kg/day, oral administration for 14days) or MPTP (40 mg/kg/day, i.p. for 14 days) significantly reduced death of SN tyrosine hydroxylase-positive dopaminergic neurons. The attenuation of rotenone-induced apoptosis by Alda-1 resulted from decreasing ROS accumulation, reversal of mitochondrial membrane potential depolarization, and inhibition of activation of proteins related to mitochondrial apoptotic pathway. The present study demonstrates that rotenone or MPP+ induces DA neurotoxicity through oxidative stress. Moreover, Alda-1 is effective in ameliorating mitochondrial dysfunction by inhibiting rotenone or MPP+ induced mitochondria-mediated oxidative stress that leads to apoptosis (Chiu et al., 2015).
Human studies: PD patients were found to show striatal oxidative stress directly relating to the progression of disease severity (Ikawa et al., 2011), suggesting that oxidative stress may cause synaptic dysfunction. Indeed, interruption of the activity-driven local ATP synthesis by synaptic mitochondria (an auto-regulated mechanism) can impair synaptic function (Rangaraju et al., 2014).
Additional empirical support added after the external review:
- Humans + MPTP. Neuropathological examination reveals severe depletion of neurons of the SNpc, no Lewy bodies, clustering of glia; indications for self-perpetuating neurodegeneration following initiation by MPTP. Patients display Parkinsonian motor deficits; responsive to L-Dopa (Ann Neurol 1999, 46(4), 588-605). Nigrostriatal DA neurodegeneration confirmed in live patients by PET analysis (Ann Neurol 1994, 36(5), 765-770).
- Mice/rats + MPTP. Intrastriatal infusion of MPP+. EC50 for DA neurotoxicity was 0.4 mM (mice) and 4.3 mM (rats). Depletion of striatal DA reflected this ca. 10-fold difference between mice and rats (JPET 1994, 270(3), 1008-1014).
- Rats/intranasal infusion of MPTP (0.1 mg/nostril). Reduction in DA neurons in the olfactory bulb and the substantia nigra by ca. 50 %. Reduction in DA by ca. 50 %. Correlation of nigra-striatal DA neuron loss with the onset of impaired motor functions (Exp Neurol 2006, 202(2), 391-403).
- Rats + intranasal MPTP. Decrease in TH staining in the olfactory bulb and SNpc by ca. 30 %. Reduction of DA by ca. 50% in olfactory bulb and 25 % in striatum. Correlated with olfactory, cognitive, and motor impairments (Ann NY Acad Sci 2009, 1170, 629-636).
- Mice + MPTP. Strain differences in the response towards MPTP. Comparison of C57/bl vs. CD 1 mice. C57/bl mice displayed 90 % reduction in striatal DA, while CD1 mice exhibited a reduction of only 30 %. TH expression levels reduced by 45 % in C57/bl mice vs. 27 % reduction in CD1 mice (Exp Neurol 1994, 126(2), 195-204).
- Mice + MPTP. Mice lacking DAT are resistant towards MPTP. Loss of TH-positive neurons in the nigrostriatal system by 34 % in wt (+/+) mice; loss of 22.5% in DAT (+/-) mice; loss of 0 % in DAT (-/-) mice (Exp Neurol 1999, 155, 268-279).
- Rats + rotenone. Loss of striatal fibers (54 %), loss of nigral neurons (28.5 %). TH staining intensity reduced by 50 % in the striatum, reduced by 70 % in the substantia nigra (J. Neurochem 2003, 84, 491-502).
- Rats + rotenone (low 1.5 mg/kg/day vs. high 2.5 mg/kg/day) Dose-dependent loss of striatal DA, loss of TH immunoreactivity in the striatum; dose-dependent catalepsy (Behav Brain Res 2002, 136, 317-324).
- C57/bl 6 mice + rotenone. Oral administration of rotenone for 28 days leads to nigra-striatal DA neurodegeneration, correlation with the onset of motor deficits (J. Neurochem 2007, 101, 1491-1504).
- Revision of AOP3 (Project: NP/EFSA/PREV/2024/02):
Data were retrieved from assays measuring endpoints relevant for AOP3 in relevant cell types.   
KE177 Mitochondrial dysfunction 
Assays 
The following assay endpoints were included: 
1. Oxygen consumption rate (in intact cells). This was considered the most reliable method to measure a direct effect on mitochondrial respiration. 
2. Image-based measurement of mitochondrial membrane potential (MMP). These methods use dyes such as TMRE or rhodamine123. 
3. Measurement of ATP levels. This was considered a more indirect measurement of mitochondrial function, as many cell types can generate ATP via glycolysis in glucose medium, which is independent of mitochondrial function. 
The following assay endpoints were deemed not suitable for KE177: 
• Resazurin: Indirect measure for KE177, the bioreduction of the dye depends on different sources among which mitochondria 
• Lactate dehydrogenase release: Indirect measure for KE177, linked to cell viability 
• Extracellular acidification rate: acidification/elevation of glycolysis can also be the consequence of an elevated energy demand that can no longer be met by mitochondria. Under these conditions, an elevation of acidification does not correlate with dysfunction of mitochondria.
KE 890 Degeneration of dopaminergic neurons of the nigrostriatal pathway
Assays
The following assay endpoints were included:
-
Image-based measurement of viability, such as with Calcein-AM or propidium iodide.
-
Image-based measurement of neurite integrity
-
Resazurin
-
Lactate dehydrogenase release
KE 177-KE 890 Cell Models
Neuronal cell models were considered, which included the LUHMES and the SH-SY5Y cells. Data from peripheral neurons were not included, because no information was available on KE 1542 and KE 177, hence it cannot be determined whether KE 890 was affected via KE 1542/177 or via other mechanisms.
Stressors identification
Toxicity data were extracted from Delp et al. (2019, 2021), Bennekou- ENV/JM/MONO(2020)23, van der Stel- ENVJMMONO(2020)22, van Der Stel et al. (2020), Tebby et al. (2022). Data were carefully evaluated by subject-experts to determine whether the chemical affects KE1542 (cIII inhibitors), KE887 (cI inhibitors), KE177 and KE890. Five cI and four cIII inhibitors with evidence of interference with KE1542, KE887, KE177 and KE890 were included as stressors in the assessment and subsequently described. An overview of these data across AOPs and KEs, summarising the percentage effect on each KE, is presented in the “Evidence assessment” and "Quantitative understanding" sections of AOP 3 (cI inhibitors) and AOP 587 (cIII inhibitors).
cI inhibitors
Deguelin
LUHMES
KE 177: Multiple studies measured the OCR in differentiating LUHMES immediately after treatment with deguelin. The effective concentrations range from 0,016 µM to 10 µM (Delp 2021, Alimohammadi 2023, Tebby 2022). When cells were treated for 24 h in glucose containing medium, ATP content was affected in 8-10 µM (ENVJMMONO(2020)22, Delp 2021). This value dropped to 0,0045 µM (2000-fold) when cells were cultured in galactose containing medium (ENVJMMONO(2020)22,)
KE 890: in multiple studies, neurite outgrowth (during 24 h of exposure) was affected at 3-6 µM, with viability being affected at 30 µM or higher. When exposed for 120 h, neurites were affected at 0,40 µM and viability at 1,2 µM (Delp 2021). In galactose containing medium, neurites were affected at 0,007-0,010 µM and viability at 0,15-0,31 µM when exposed to deguelin for 24 h.
SH-SY5Y
In differentiated SH-SY5Y cells, 24 h exposure to deguelin lead to a decrease in mitochondrial membrane potential as measured via rhodamine 123 with an EC25 of 0,31 µM, but ATP content was not affected up to 10 µM, which was the highest tested concentration. A prolonged exposure to deguelin (120 h) however, affected the ATP content with an EC50 of 1 µM.
KE4 is not affected in differentiated SH-SY5Y when exposed to deguelin for 24 h. Prolonged exposure (120 h) however disturbed neurites (EC25 = 3,1 µM) and cell viability (EC = 3-10 µM).
KE | cell type | assay | exposure | effect level | effect conc | reference | notes
KE 177 | LUHMES DoD3 | OCR | immediate | EC25 | 0,016 µM | Alimohammadi et al. 2023; Fig S4 | 5
KE 177 | LUHMES DoD3 | OCR | immediate | 25% | 10 µM | Delp_2021, Figure 8ABC | 4
KE 177 | LUHMES DoD3 | OCR | immediate | EC50 | ~ 0,1 µM | ENVJMMONO(2020)22 van der Stel, Fig6AB / Annex 1.2 Tebby 2022, Fig4 | 1, 5
KE 177 | LUHMES DoD3 | ATP content | DoD2-DoD3 (24h) | EC25 | 10 µM | Delp 2021, Fig S7+Fig4 |
KE 177 | LUHMES DoD3 | ATP content (+Glc) | DoD2-DoD3 (24h) | EC50 | 7,8 µM | ENVJMMONO(2020)22 van der Stel, Fig11 + Fig13 |
KE 177 | LUHMES DoD3 | ATP content (+Gal) | DoD2-DoD3 (24h) | EC50 | 0,0045 µM | ENVJMMONO(2020)22 van der Stel, Fig13 |
KE 177 | SH-SY5Y DoD7 | mitochondrial membrane potential (via rhodamine123) | DoD6-DoD7 (24h) | EC25 | 0,316 µM | Delp_2021 Figure 7 ENVJMMONO(2020)22 van der Stel Fig8 / Annex 1.6 | 2
KE 177 | SH-SY5Y DoD7 | ATP content | DoD6-DoD7 (24h) | EC50 | > 10 µM | ENVJMMONO(2020)22 van der Stel, Fig10 |
KE 177 | SH-SY5Y DoD8 | ATP content | DoD3+DoD6-DoD8 (120h) | EC50 | 1 µM | ENVJMMONO(2020)22 van der Stel, Fig10 / Annex 1.16 |
KE 890 | LUHMES DoD3 | NeuriTox (+Glc) | DoD2-DoD3 (24h) | EC50 | 3,1-5,6 µM (neurites) 31,6-34,5 µM (viability) | Delp_2019 Figure 4 ENVJMMONO(2020)22 van der Stel Fig13 | 2
KE 890 | LUHMES DoD3 | NeuriTox (+Glc) | DoD2-DoD3 (24h) | EC25 | 4,0 µM (neurites) borderline at 50 µM (viability) | Delp_2021 Figure 2+4 |
KE 890 | LUHMES DoD3 | NeuriTox (+Glc) | DoD2-DoD3 (24h) | EC25 | ~ 3 µM (neurites) | Tebby 2022, Fig 4 | 1
KE 890 | LUHMES DoD10 | NeuriTox (+Glc) | DoD5+DoD7-DoD10 (120 h) | EC25 | 0,40 µM (neurites) 1,26 µM (viability) | Delp_2021, Figure S3 |
KE 890 | LUHMES DoD3 | Resazurin | DoD2-DoD3 (24h) | EC25 | 31 µM | Delp 2021, Supplement Figure S7 + S3 ENVJMMONO(2020)22 van der Stel, figure 13 | 2
KE 890 | LUHMES DoD3 | NeuriTox (+Gal) | DoD2-DoD3 (24h) | EC50 | 0,01 µM (neurites) 0,31 µM (viability) | Delp_2019, Figure 4 |
KE 890 | LUHMES DoD3 | NeuriTox (+Gal) | DoD2-DoD3 (24h) | EC50 | 0,0074 µM (neurites) 0,15 µM (viability) | ENVJMMONO(2020)22 van der Stel, Fig13 / Annex 1.14 |
KE 890 | SH-SY5Y DoD7 | NeuriTox | DoD6-DoD7 (24h) | EC25 | > 100 µM (neurites) | Delp_2021 Figure 3 (+Fig S3C) |
KE 890 | SH-SY5Y DoD7 | Lactate production | DoD6-DoD7 (24h) | | inconclusive | ENVJMMONO(2020)22 van der Stel, figure 9 |
KE 890 | SH-SY5Y DoD7 | Resazurin | DoD6-DoD7 (24h) | EC25 | > 10 µM | Delp_2021 Figure 7 |
KE 890 | SH-SY5Y DoD8 | NeuriTox | DoD3+DoD6-DoD8 (120h) | EC25 | 3,1 µM (neurites + viability) | Delp_2021 Figure 3 (+Fig S3C) | 3
KE 890 | SH-SY5Y DoD8 | NeuriTox | DoD3+DoD6-DoD8 (120h) | EC50 | 10 µM (viability via propidium iodide) | ENVJMMONO(2020)22 van der Stel, Fig10 / Annex 1.16 | 3
DoD: Day of Differentiation
1EC estimated visually from graph.
2Likely same underlying data reprinted
3Unclear if same data reprinted
4Only n=2
5Number of biological replicates unclear
Rotenone
LUHMES
KE177: Multiple studies measured the OCR in differentiating LUHMES immediately after treatment with rotenone. The lowest effective concentration was at 10 nM. When cells were treated for 24 h, OCR was affected at 100 – 500 nM. In the same exposure scenario, MMP was 24 nM, but ATP levels only decreased at 5-40 µM, when cells were cultured with glucose-containing medium. When fed with galactose, cells were more sensitive, with MMP and ATP affected at 0.2 nM and 0.01-6 nM, respectively. This corresponds to a shift of 200 to 1000-fold.
KE890: In multiple studies, neurite outgrowth (during 24 h of exposure) was affected at 20-200 nM, with viability being affected at 3-30 µM or higher. When exposed for 120 h, neurites were affected at 31 nM and viability at 250 nM. In galactose containing medium, neurites were affected at 0,3-3 nM and viability at 65-300 nM when exposed to rotenone for 24 h. This corresponds to a shift of about 100-fold.
SH-SY5Y
KE177: In differentiated SH-SY5Y cells, 24 h exposure to rotenone lead to a decrease in mitochondrial membrane potential at 40-100 nM as measured via rhodamine 123, but ATP content was not affected up to 10 µM, which was the highest tested concentration. A prolonged exposure to rotenone (120 h) however, affected the ATP content at 100 nM.
KE890: Neurite integrity was affected at 16 nM, but viability was not affected up to 10 µM (highest tested concentration) in the 24 h exposure scenario. Prolonged exposure (120 h) however disturbed neurites at about the same concentration (25 nM) and cell viability in the higher nanomolar range (EC = 40-1000 nM). To summarize, rotenone is potent in disturbing the mitochondrial membrane potential and neurite integrity, but an effect on ATP and viability can only be observed upon prolonged exposure.
KE | cell type | assay | exposure | effect level | effect conc | reference | notes
KE 177 | LUHMES DoD3 | OCR | immediate | 25% | 10 µM | Delp 2021, Figure 8 ABC |
KE 177 | LUHMES DoD3 | OCR | immediate | 25% | 10 µM | ENVJMMONO(2020)22 van der Stel, Fig6AB / Annex 1.2 | 2
KE 177 | LUHMES (intact) | OCR | immediate | EC50 | 0.01 µM (basal respiration) | Tebby 2022, Table S1 |
KE 177 | LUHMES DoD3 | OCR | DoD2-DoD3 (24h) | EC50 | 0.5 µM (basal respiration) 0.1 µM (maximal respiration) | ENVJMMONO(2020)22 van der Stel, Fig6 C |
KE 177 | LUHMES DoD3 | MMP (via TMRE) (+Glc) | DoD2-DoD3 (24h) | EC25 | 0.024 µM | Alimohammadi 2023, Fig 13 + S2 |
KE 177 | LUHMES DoD3 | MMP (via TMRE) (+Gal) | DoD2-DoD3 (24h) | EC25 | 0.0002 µM | Alimohammadi 2023, Fig 13 + S2 |
KE 177 | LUHMES DoD3 | intracellular ATP content (+Glc) | DoD2-DoD3 (24h) | EC50 | 25.12 µM | Delp 2019, Figure 3 |
KE 177 | LUHMES DoD3 | intracellular ATP content | DoD2-DoD3 (24h) | EC25 | 5.011 µM | Delp 2021, Figure 4 + Figure S7 |
KE 177 | LUHMES DoD3 | intracellular ATP content (+Glc) | DoD2-DoD3 (24h) | EC50 | 40 µM | ENVJMMONO(2020)22 van der Stel, Figure 13 |
KE 177 | LUHMES DoD3 | intracellular ATP content (+Glc) | DoD2-DoD3 (24h) | EC25 | > 1 µM | Alimohammadi 2023, Fig 13 + S2 |
KE 177 | LUHMES DoD3 | intracellular ATP content (+Gal) | DoD2-DoD3 (24h) | EC50 | 0.0056 µM = 5,6 nM | Delp 2019, Figure 3 |
KE 177 | LUHMES DoD3 | intracellular ATP content (+Gal) | DoD2-DoD3 (24h) | EC50 | 0.0048 µM = 4,8 nM | ENVJMMONO(2020)22 van der Stel, Figure 13 |
KE 177 | LUHMES DoD3 | intracellular ATP content (+Gal) | DoD2-DoD3 (24h) | EC25 | 0.00001 µM = 0,01 nM | Alimohammadi 2023, Fig 13 + S2 |
KE 177 | LUHMES DoD3 | ATP production | DoD2-DoD3 (24h) | EC50 | 0.1 µM | ENVJMMONO(2020)22 van der Stel, Fig6 C |
KE 177 | LUHMES DoD3 | ATP Production | DoD2-DoD3 (24h) | EC50 | 100 µM | ENVJMMONO(2020)22 van der Stel, Fig 11 |
KE 177 | SH-SY5Y DoD7 | MMP (Rhodamine 123) | DoD6-DoD7 (24h) | EC25 | 0.040 µM | Delp 2021, Figure 7 |
KE 177 | SH-SY5Y DoD7 | MMP (Rhodamine 123) | DoD6-DoD7 (24h) | EC50 | 0.1 µM | ENVJMMONO(2020)22 van der Stel, Fig8 Annex 1.6 |
KE 177 | SH-SY5Y DoD7 | intracellular ATP content | DoD6-DoD7 (24h) | EC50 | >10µM | ENVJMMONO(2020)22 van der Stel, Fig 10 Annex 1.6 |
KE 177 | SH-SY5Y DoD8 | intracellular ATP content | DoD3-DoD8 (120h) | EC50 | 0.1µM | ENVJMMONO(2020)22 van der Stel, Fig 10 Annex 1.6 |
KE 890 | LUHMES DoD3 | NeuriTox (+ Glc) | DoD2-DoD3 (24h) | EC50 | 31 µM (viability) 0,31 µM (neurites) | Delp 2019, Figure 3 |
KE 890 | LUHMES DoD3 | NeuriTox (+ Glc) | DoD2-DoD3 (24h) | EC25 | >10µM (viability) 0.079 µM (neurites) | Delp 2021, Figure 2+4 Delp 2021, Figure 2+4 |
KE 890 | LUHMES DoD3 | NeuriTox (+ Glc) | DoD2-DoD3 (24h) | EC50 | 3.6µM (viability) 0.2µM (neurites) | ENVJMMONO(2020)22 van der Stel, Fig13 |
KE 890 | LUHMES DoD3 | NeuriTox (+ Glc) | DoD2-DoD3 (24h) | EC25 | >1µM (viability) 0.021µM (neurites) | Alimohammadi 2023, Fig 12 + S1 |
KE 890 | LUHMES DoD3 | NeuriTox | DoD2-DoD3 (24h) | EC50 | 0.3116µM (neurites) | Tebby 2022, Table S1 |
KE 890 | LUHMES DoD3 | NeuriTox (+Gal) | DoD2-DoD3 (24h) | EC50 | 0.3162 µM (viability) 0.003162 µM (neurites) | Delp 2019, Figure 3 |
KE 890 | LUHMES DoD3 | NeuriTox (+Gal) | DoD2-DoD3 (24h) | EC50 | 0.76µM (viability) 0.0025µM (neurites) | ENVJMMONO(2020)22 van der Stel, Fig13 / Annex 1.14 |
KE 890 | LUHMES DoD3 | NeuriTox (+Gal) | DoD2-DoD3 (24h) | EC25 | 0.065µM (viability) 0.0003µM (neurites) | Alimohammadi 2023, Fig 12 + S1 |
KE 890 | LUHMES DoD3 | Viability | DoD2-DoD3 (24h) | EC50 | >10µM | ENVJMMONO(2020)22 van der Stel, Fig 6C |
KE 890 | LUHMES DoD3 | Resazurin | DoD2-DoD3 (24h) | EC25 | 1µM | Delp 2021, Figure S7 | 1
KE 890 | LUHMES DoD3 | Resazurin (+ Glc) | DoD2-DoD3 (24h) | EC50 | 10µM (borderline) | ENVJMMONO(2020)22 van der Stel, Fig13 |
KE 890 | LUHMES DoD10 | NeuriTox | DoD5-7 + DoD7-10 (120h) | EC25 | 0.25µM (viability) 0.03162µM (neurites) | Delp 2021, Figure S3 | 1
KE 890 | SH-SY5Y DoD7 | neurite integrity | DoD6-DoD7 (24h) | EC25 | 0.0158 µM (neurites) | Delp 2021, Figure 3 (+Fig S3C) |
KE 890 | SH-SY5Y DoD7 | Viability | DoD6-DoD7 (24h) | EC50 | >10µM | ENVJMMONO(2020)22 van der Stel, Fig10 / Annex 1.6 |
KE 890 | SH-SY5Y DoD7 | Resazurin | DoD6-DoD7 (24h) | EC25 | >10µM | Delp 2021, Figure 7 |
KE 890 | SH-SY5Y DoD7 | LDH, Lactate supernatant, renormalized | DoD6-DoD7 (24h) | EC50 | >10µM | ENVJMMONO(2020)22 van der Stel, Fig9 / Annex 1.8 |